Reactions and enzymes of one metabolic pathway
1. UDP-alpha-D-glucose + D-glucose 6-phosphate = UDP + alpha,alpha-trehalose 6-phosphate
   enzyme: alpha,alpha-trehalose-phosphate synthase (UDP-forming) (EC 2.4.1.15) [Saccharomyces cerevisiae S288C TPS1; Escherichia coli K-12 otsA; Arabidopsis thaliana TPS10, TPS11, TPS1, TPS2, TPS3, TPS4, TPS5, TPS6, TPS7, TPS8, TPS9]
   note: natural substrates
   ids: KEGG R00836,R06043; MetaCyc TREHALOSE6PSYN-RXN; SABIO-RK 1177; BRENDA BR44159
2. alpha,alpha-trehalose 6-phosphate + H2O = alpha,alpha-trehalose + phosphate
   enzyme: alkaline phosphatase (EC 3.1.3.1) [Homo sapiens ALPP, ALPI, ALPG, ALPL; Mus musculus Iap, Alpg, Alpl; Saccharomyces cerevisiae S288C PHO8; Escherichia coli K-12 phoA; Bacillus subtilis subsp. subtilis str. 168 phoB, phoA, phoD]; validoxylamine A 7'-phosphate phosphatase (EC 3.1.3.101); trehalose-phosphatase (EC 3.1.3.12) [Saccharomyces cerevisiae S288C TPS2; Escherichia coli K-12 otsB; Arabidopsis thaliana TPPA, TPPB, TPPC, TPPD, TPPE, TPPF, TPPG, TPPH, TPPI, TPPJ]
   note: natural substrates
   ids: KEGG R02778,R06228; MetaCyc TREHALOSEPHOSPHA-RXN; SABIO-RK 2655; BRENDA BR15936
Gene names in square brackets are Swiss-Prot proteins with that EC number.

Pathway: trehalose biosynthesis I (MetaCyc pathway; reactions matched in BKMS-react)